iUTI89_1310: genome-scale metabolic model of Escherichia coli UTI89
A model in the BiGG Models knowledgebase.

The model has 2725 reactions, 1940 metabolites and 1309 genes. Metabolites by compartment: cytosol 1081, periplasm 474, extracellular space 385.

Subsystems (reactions, genes):
- Extracellular exchange: 384, 0
- Transport, Inner Membrane: 325, 231
- Transport, Outer Membrane Porin: 271, 6
- Glycerophospholipid Metabolism: 246, 24
- Cofactor and Prosthetic Group Biosynthesis: 228, 180
- Alternate Carbon Metabolism: 172, 150
- Nucleotide Salvage Pathway: 140, 77
- Cell Envelope Biosynthesis: 134, 53
- Inorganic Ion Transport and Metabolism: 118, 73
- Lipopolysaccharide Biosynthesis / Recycling: 56, 43
- Membrane Lipid Metabolism: 52, 15
- Oxidative Phosphorylation: 51, 90
- Transport, Outer Membrane: 46, 24
- Arginine and Proline Metabolism: 41, 39
- Murein Recycling: 37, 28
- Unassigned: 27, 33
- Purine and Pyrimidine Biosynthesis: 26, 22
- Tyrosine, Tryptophan, and Phenylalanine Metabolism: 23, 24
- tRNA Charging: 22, 23
- Glycolysis/Gluconeogenesis: 22, 32
- Transport Outer Membrane Porin: 20, 5
- Threonine and Lysine Metabolism: 19, 19
- Valine, Leucine, and Isoleucine Metabolism: 16, 15
- Reactions with no subsystem: 16, 26
- Murein Biosynthesis: 15, 10
- Transport: 15, 14
- Cysteine Metabolism: 14, 25
- Citric Acid Cycle: 14, 21
- Methionine Metabolism: 14, 13
- Glycine and Serine Metabolism: 14, 14
- Pentose Phosphate Pathway: 12, 13
- Pyruvate Metabolism: 11, 28
- Alanine and Aspartate Metabolism: 10, 13
- Histidine Metabolism: 10, 9
- Methylglyoxal Metabolism: 9, 8
- Nitrogen Metabolism: 9, 14
- Folate Metabolism: 9, 10
- Transport Inner Membrane: 9, 6
- Anaplerotic Reactions: 8, 10
- Lipopolysaccharide Biosynthesis,  Recycling: 8, 4
- Intracellular demand: 7, 0
- Transport; Inner Membrane: 7, 1
- Glutamate Metabolism: 6, 9
- Biomass and maintenance functions: 4, 1
- Glyoxylate Metabolism: 4, 4
- Exchange: 3, 3
- Alternate Carbon source: 3, 5
- Lysine Metabolism: 3, 3
- Lipopolysaccharide Biosynthesis Recycling: 2, 6
- iron metabolism: 2, 2
- penicillin breakdown: 2, 4
- Histidine metabolism: 1, 0
- Translation: 1, 1
- Transport Outer Membrane: 1, 5
- Aromatic Acid Breakdown: 1, 4
- Tranpsort, Inner Membrane: 1, 1
- Tryptophan metabolism: 1, 1
- Benzoate degradation: 1, 1
- siderophore biosynthesis: 1, 1
- purine metabolism: 1, 1

Biomass reaction E. coli biomass objective function (iJO1366) - WT - with 53.95 GAM estimate: 0.000223 10-Formyltetrahydrofolate [cytosol] + 0.000223 2-Demethylmenaquinol 8 [cytosol] + 2.5e-05 [2Fe-2S] iron-sulfur cluster [cytosol] + 0.000248 [4Fe-4S] iron-sulfur cluster [cytosol] + 0.000223 5-Methyltetrahydrofolate [cytosol] + 0.000279 Acetyl-CoA [cytosol] + 0.000223 Adenosylcobalamin [cytosol] + 0.499149 L-Alanine [cytosol] + 0.000223 S-Adenosyl-L-methionine [cytosol] + 0.28742 L-Arginine [cytosol] + 0.234232 L-Asparagine [cytosol] + 0.234232 L-Aspartate [cytosol] + 54.12 ATP [cytosol] + 0.000116 Bis-molybdopterin guanine dinucleotide [cytosol] + 2e-06 Biotin [cytosol] + 0.004952 Calcium [cytosol] + 0.000223 Chorismate [cytosol] + 0.004952 Chloride [cytosol] + 0.002944 Cardiolipin (tetrahexadecanoyl, n-C16:0) [periplasm] + 0.00229 Cardiolipin (tetrahexadec-9-enoyl, n-C16:1) [periplasm] + 0.00118 Cardiolipin (tetraoctadec-11-enoyl, n-C18:1) [periplasm] + 0.000168 Coenzyme A [cytosol] + 2.4e-05 Co2+ [cytosol] + 0.008151 Core oligosaccharide lipid A [extracellular space] + 0.129799 CTP [cytosol] + 0.000674 Copper [cytosol] + 0.088988 L-Cysteine [cytosol] + 0.024805 DATP [cytosol] + 0.025612 DCTP [cytosol] + 0.025612 DGTP [cytosol] + 0.024805 DTTP [cytosol] + 0.000223 Enterochelin [cytosol] + 0.000223 Flavin adenine dinucleotide oxidized [cytosol] + 0.006388 Fe2+ [cytosol] + 0.007428 Iron (Fe3+) [cytosol] + 0.255712 L-Glutamine [cytosol] + 0.255712 L-Glutamate [cytosol] + 0.595297 Glycine [cytosol] + 0.154187 Glycogen [cytosol] + 0.000223 Reduced glutathione [cytosol] + 0.209121 GTP [cytosol] + 48.7529 H2O [cytosol] + 0.000223 Heme O [cytosol] + 0.092056 L-Histidine [cytosol] + 0.282306 L-Isoleucine [cytosol] + 0.18569 Potassium [cytosol] + 0.437778 L-Leucine [cytosol] + 3e-06 Lipoate (protein bound) [cytosol] + 0.333448 L-Lysine [cytosol] + 3.1e-05 Malonyl CoA [cytosol] + 0.149336 L-Methionine [cytosol] + 0.008253 Magnesium [cytosol] + 0.000223 5,10-Methylenetetrahydrofolate [cytosol] + 0.000658 Manganese [cytosol] + 7e-06 Molybdate [cytosol] + 7e-06 Molybdopterin cytosine dinucleotide [cytosol] + 7e-06 Molybdopterin guanine dinucleotide [cytosol] + 0.000223 Menaquinol 8 [cytosol] + 0.001345 Two linked disacharide tripeptide murein units (uncrosslinked, middle of chain) [periplasm] + 0.000605 Two disacharide linked murein units, tripeptide crosslinked tetrapeptide (A2pm->D-ala) (middle of chain) [periplasm] + 0.005381 Two linked disacharide tetrapeptide murein units (uncrosslinked, middle of chain) [periplasm] + 0.005448 Two disacharide linked murein units, tetrapeptide corsslinked tetrapeptide (A2pm->D-ala) (middle of chain) [periplasm] + 0.000673 Three disacharide linked murein units (tetrapeptide crosslinked tetrapeptide (A2pm->D-ala) & tetrapeptide corsslinked tetrapeptide (A2pm->D-ala)) (middle of chain) [periplasm] + 0.001787 Nicotinamide adenine dinucleotide [cytosol] + 4.5e-05 Nicotinamide adenine dinucleotide - reduced [cytosol] + 0.000112 Nicotinamide adenine dinucleotide phosphate [cytosol] + 0.000335 Nicotinamide adenine dinucleotide phosphate - reduced [cytosol] + 0.012379 Ammonium [cytosol] + 0.000307 Nickel [cytosol] + 0.012366 Phosphatidylethanolamine (dihexadecanoyl, n-C16:0) [cytosol] + 0.031798 Phosphatidylethanolamine (dihexadecanoyl, n-C16:0) [periplasm] + 0.009618 Phosphatidylethanolamine (dihexadec-9enoyl, n-C16:1) [cytosol] + 0.024732 Phosphatidylethanolamine (dihexadec-9enoyl, n-C16:1) [periplasm] + 0.004957 Phosphatidylethanolamine (dioctadec-11-enoyl, n-C18:1) [cytosol] + 0.012747 Phosphatidylethanolamine (dioctadec-11-enoyl, n-C18:1) [periplasm] + 0.005707 Phosphatidylglycerol (dihexadecanoyl, n-C16:0) [cytosol] + 0.004892 Phosphatidylglycerol (dihexadecanoyl, n-C16:0) [periplasm] + 0.004439 Phosphatidylglycerol (dihexadec-9-enoyl, n-C16:1) [cytosol] + 0.003805 Phosphatidylglycerol (dihexadec-9-enoyl, n-C16:1) [periplasm] + 0.002288 Phosphatidylglycerol (dioctadec-11-enoyl, n-C18:1) [cytosol] + 0.001961 Phosphatidylglycerol (dioctadec-11-enoyl, n-C18:1) [periplasm] + 0.180021 L-Phenylalanine [cytosol] + 0.000223 Protoheme [cytosol] + 0.214798 L-Proline [cytosol] + 0.03327 Putrescine [cytosol] + 0.000223 Pyridoxal 5'-phosphate [cytosol] + 0.000223 Ubiquinol-8 [cytosol] + 0.000223 Riboflavin [cytosol] + 0.209684 L-Serine [cytosol] + 0.000223 Siroheme [cytosol] + 0.004126 Sulfate [cytosol] + 0.006744 Spermidine [cytosol] + 9.8e-05 Succinyl-CoA [cytosol] + 0.000223 5,6,7,8-Tetrahydrofolate [cytosol] + 0.000223 Thiamine diphosphate [cytosol] + 0.246506 L-Threonine [cytosol] + 0.055234 L-Tryptophan [cytosol] + 0.133993 L-Tyrosine [cytosol] + 5.5e-05 Undecaprenyl diphosphate [cytosol] + 0.140101 UTP [cytosol] + 0.411184 L-Valine [cytosol] + 0.000324 Zinc [cytosol] => 53.95 ADP [cytosol] + 53.95 H+ [cytosol] + 53.9459 Phosphate [cytosol] + 0.749831 Diphosphate [cytosol]

Biomass reaction E. coli biomass objective function (iJO1366) - core - with 53.95 GAM estimate: 0.000223 10-Formyltetrahydrofolate [cytosol] + 2.6e-05 [2Fe-2S] iron-sulfur cluster [cytosol] + 0.000223 2-Octaprenyl-6-hydroxyphenol [cytosol] + 0.00026 [4Fe-4S] iron-sulfur cluster [cytosol] + 0.513689 L-Alanine [cytosol] + 0.000223 S-Adenosyl-L-methionine [cytosol] + 0.295792 L-Arginine [cytosol] + 0.241055 L-Asparagine [cytosol] + 0.241055 L-Aspartate [cytosol] + 54.1248 ATP [cytosol] + 0.000122 Bis-molybdopterin guanine dinucleotide [cytosol] + 2e-06 Biotin [cytosol] + 0.005205 Calcium [cytosol] + 0.005205 Chloride [cytosol] + 0.000576 Coenzyme A [cytosol] + 2.5e-05 Co2+ [cytosol] + 0.133508 CTP [cytosol] + 0.000709 Copper [cytosol] + 0.09158 L-Cysteine [cytosol] + 0.026166 DATP [cytosol] + 0.027017 DCTP [cytosol] + 0.027017 DGTP [cytosol] + 0.026166 DTTP [cytosol] + 0.000223 Flavin adenine dinucleotide oxidized [cytosol] + 0.006715 Fe2+ [cytosol] + 0.007808 Iron (Fe3+) [cytosol] + 0.26316 L-Glutamine [cytosol] + 0.26316 L-Glutamate [cytosol] + 0.612638 Glycine [cytosol] + 0.215096 GTP [cytosol] + 48.6015 H2O [cytosol] + 0.094738 L-Histidine [cytosol] + 0.290529 L-Isoleucine [cytosol] + 0.195193 Potassium [cytosol] + 0.019456 KDO(2)-lipid IV(A) [extracellular space] + 0.450531 L-Leucine [cytosol] + 0.343161 L-Lysine [cytosol] + 0.153686 L-Methionine [cytosol] + 0.008675 Magnesium [cytosol] + 0.000223 5,10-Methylenetetrahydrofolate [cytosol] + 0.000691 Manganese [cytosol] + 7e-06 Molybdate [cytosol] + 0.013894 Two disacharide linked murein units, pentapeptide crosslinked tetrapeptide (A2pm->D-ala) (middle of chain) [periplasm] + 0.001831 Nicotinamide adenine dinucleotide [cytosol] + 0.000447 Nicotinamide adenine dinucleotide phosphate [cytosol] + 0.013013 Ammonium [cytosol] + 0.000323 Nickel [cytosol] + 0.017868 Phosphatidylethanolamine (dihexadecanoyl, n-C16:0) [cytosol] + 0.045946 Phosphatidylethanolamine (dihexadecanoyl, n-C16:0) [periplasm] + 0.054154 Phosphatidylethanolamine (dihexadec-9enoyl, n-C16:1) [cytosol] + 0.02106 Phosphatidylethanolamine (dihexadec-9enoyl, n-C16:1) [periplasm] + 0.185265 L-Phenylalanine [cytosol] + 0.000223 Protoheme [cytosol] + 0.221055 L-Proline [cytosol] + 0.000223 Pyridoxal 5'-phosphate [cytosol] + 0.000223 Riboflavin [cytosol] + 0.215792 L-Serine [cytosol] + 0.000223 Siroheme [cytosol] + 0.004338 Sulfate [cytosol] + 0.000223 5,6,7,8-Tetrahydrofolate [cytosol] + 0.000223 Thiamine diphosphate [cytosol] + 0.253687 L-Threonine [cytosol] + 0.056843 L-Tryptophan [cytosol] + 0.137896 L-Tyrosine [cytosol] + 5.5e-05 Undecaprenyl diphosphate [cytosol] + 0.144104 UTP [cytosol] + 0.423162 L-Valine [cytosol] + 0.000341 Zinc [cytosol] => 53.95 ADP [cytosol] + 53.95 H+ [cytosol] + 53.9457 Phosphate [cytosol] + 0.773903 Diphosphate [cytosol]